Phylogenetic Occurrence of the Phenylpropanoid Pathway and Lignin Biosynthesis in Plants
Phylogenetic Occurrence of the Phenylpropanoid Pathway and Lignin Biosynthesis in Plants. Tao Yao, et al. Front Plant Sci. 2021;12:704697. PMC8416159, F2

Transcriptional network of lignin biosynthesis in plants. Black box indicates transcriptional activator, and red box indicates transcriptional repressor. Green arrows indicate transcriptional activation, and red blunt arrows indicate transcriptional repression. AC element, recognized by MYBs, were found in most of lignin biosynthetic genes.
